Pathway: fatty acid beta-oxidation
Organism: Vibrio vulnificus (strain CMCP6)

Class: Lipid metabolism

Member: 3-ketoacyl-CoA thiolase, gene fadA (VV1_0982), UniProt Q8DDK5, EC 2.3.1.16
  an acyl-CoA + acetyl-CoA = a 3-oxoacyl-CoA + CoA [RHEA:21564]
  Location: Cytoplasm
  Evidence for the pathway: by sequence model
Member: Fatty acid oxidation complex subunit alpha, gene fadB (VV1_0981), UniProt Q8DDK6, EC 4.2.1.17, 5.1.2.3, 5.3.3.8, 1.1.1.35
  a (3S)-3-hydroxyacyl-CoA + NAD(+) = a 3-oxoacyl-CoA + NADH + H(+) [RHEA:22432]
  a (3S)-3-hydroxyacyl-CoA = a (2E)-enoyl-CoA + H2O [RHEA:16105]
  a 4-saturated-(3S)-3-hydroxyacyl-CoA = a (3E)-enoyl-CoA + H2O [RHEA:20724]
  (3S)-3-hydroxybutanoyl-CoA = (3R)-3-hydroxybutanoyl-CoA [RHEA:21760]
  a (3Z)-enoyl-CoA = a 4-saturated (2E)-enoyl-CoA [RHEA:45900]
  a (3E)-enoyl-CoA = a 4-saturated (2E)-enoyl-CoA [RHEA:45228]
  Function: Involved in the aerobic and anaerobic degradation of long-chain fatty acids via beta-oxidation cycle. Catalyzes the formation of 3-oxoacyl-CoA from enoyl-CoA via L-3-hydroxyacyl-CoA. It can also use D-3-hydroxyacyl-CoA and cis-3-enoyl-CoA as substrate.
  Evidence for the pathway: by sequence model
Member: 3-ketoacyl-CoA thiolase, gene fadI (VV1_1975), UniProt Q8DB48, EC 2.3.1.16
  an acyl-CoA + acetyl-CoA = a 3-oxoacyl-CoA + CoA [RHEA:21564]
  Location: Cytoplasm
  Function: Catalyzes the final step of fatty acid oxidation in which acetyl-CoA is released and the CoA ester of a fatty acid two carbons shorter is formed.
  Evidence for the pathway: by sequence model
Member: Fatty acid oxidation complex subunit alpha, gene fadJ (VV1_1976), UniProt Q8DB47, EC 4.2.1.17, 5.1.2.3, 1.1.1.35
  a (3S)-3-hydroxyacyl-CoA = a (2E)-enoyl-CoA + H2O [RHEA:16105]
  a 4-saturated-(3S)-3-hydroxyacyl-CoA = a (3E)-enoyl-CoA + H2O [RHEA:20724]
  a (3S)-3-hydroxyacyl-CoA + NAD(+) = a 3-oxoacyl-CoA + NADH + H(+) [RHEA:22432]
  (3S)-3-hydroxybutanoyl-CoA = (3R)-3-hydroxybutanoyl-CoA [RHEA:21760]
  Location: Cytoplasm
  Evidence for the pathway: by sequence model
